Long-chain carboxylate (cpd11653) in ModelSEED biochemistry

formula C3H5O2R, charge 0, mass 73.0; SMILES *CCC(=O)O

Synonyms: Long-chain carboxylic acid

KEGG C00347

Formed in:
- H2O + 2 NAD + Long-chain alcohol <=> 2 NADH + 2 H+ + Long-chain carboxylate (rxn06069, EC 1.1.1.192)
- H2O + NAD + Long-chain aldehyde <=> NADH + H+ + Long-chain carboxylate (rxn06082, EC 1.2.1.48)
- H2O + N-Long-chain-fatty-acyl-L-glutamate <=> L-Glutamate + Long-chain carboxylate (rxn06083, EC 3.5.1.55)
- H2O + N-(Long-chain-acyl)ethanolamine <=> Aminoethanol + Long-chain carboxylate (rxn06084, EC 3.5.1.60)
- H2O + Wax ester <=> Long-chain alcohol + Long-chain carboxylate (rxn06085, EC 3.1.1.50)
Consumed in:
- ATP + CoA + Long-chain carboxylate <=> PPi + AMP + Acyl-CoA (rxn05830, EC 6.2.1.3)